TRNA-queuosine biosynthesis in Hahella chejuensis (strain KCTC 2396)

Class: tRNA modification

Member: S-adenosylmethionine:tRNA ribosyltransferase-isomerase, gene queA (HCH_04470), UniProt Q2SDV0, EC 2.4.99.17
  7-aminomethyl-7-carbaguanosine(34) in tRNA + S-adenosyl-L-methionine = epoxyqueuosine(34) in tRNA + adenine + L-methionine + 2 H(+) [RHEA:32155]
  Location: Cytoplasm
  Evidence for the pathway: by sequence model
Member: NADPH-dependent 7-cyano-7-deazaguanine reductase, gene queF (HCH_04489), UniProt Q2SDT2, EC 1.7.1.13
  7-aminomethyl-7-carbaguanine + 2 NADP(+) = 7-cyano-7-carbaguanine + 2 NADPH + 3 H(+) [RHEA:13409]
  Location: Cytoplasm
  Evidence for the pathway: by sequence model
